Text mining of the figure suggests these Homo sapiens genes: IFNA1, EIF2AK2, IFNAR1, ISG20, TRIM63, IFNB1, IRF3

Caption: There are two main phases in type I IFN (IFNα/β) gene expression and regulation by viral infection. In phase I of an infection with viruses, a small amount of IFNβ is induced by the virus. Then, the expressed IFNβ activates the JAK-STAT pathway in phase II, inducing the generation of a large number of IFNα/β and AVPs which inhibits viral replication.
Paper: Modeling and Dynamical Analysis of Virus-Triggered Innate Immune Signaling Pathways. Jinying Tan, et al. PLoS One. 2012;7(10):e48114. PMC3484162, F1
Pathway figure: Modeling and Dynamical Analysis of Virus-Triggered Innate Immune Signaling Pathways
